Nucleolar response to DNA damage
The Nucleolus: In Genome Maintenance and Repair. Maria Tsekrekou, et al. Int J Mol Sci. 2017 Jul;18(7):1411. PMC5535903, F2

The nucleolar response to DNA damage. (a) DSBs in the rDNA cause nucleolar segregation and nucleolar cap formation. While DSBs outside the nucleolus result in a global nuclear response, DNA damage inside the nucleolus elicits only a localized response. DNA damage kinases, ATM and DNA-PK, inhibit RNA Pol I to cease transcription and subsequent rRNA processing and ribosomal assembly. Ribosomal proteins and possibly nucleolar proteins activate the P53 pathway. Damaged DNA is predominantly repaired by NHEJ, while HR, when activated, contributes to rDNA instability. (b) DSBs outside the nucleolus also induce nucleolar segregation and cap formation. RNA Pol I is inhibited by ATM and DNA-PK kinases while nucleolar proteins translocate to the damaged site in the nucleoplasm to participate in DNA repair as well as to the cytoplasm to activate the stress response.

Automatic matches of the figure's words to Homo sapiens gene names (unchecked): XRCC4, RAD51, BRCA1, ATM, NPM1, NUCLEOLIN, BAX, FBL, BLM, WRN
Automatic matches of the figure's words to Mus musculus gene names (unchecked): Xrcc4, Rad51, Brca1, Atm, Npm1, Nucleolin, Bax, Fbl, Blm, Wrn
